PspF regulon
Desulfovibrio vulgaris Hildenborough, RegPrecise 3

Biological process: Phage shock response
Effector: PspA regulatory protein
Regulator family: Fis
Regulator locus tag: DVU2989
Regulog: PspF - Desulfovibrionales
Regulator type: Transcription factor
Regulation mode: activator
Size: 3 genes in 1 operons
Method: comparative genomics reconstruction; positions are relative to the first gene's start codon

Regulated operons:
- pspA-pspB-pspC. Site: TTTGGTGGATTTTACCAGT at -147 (score 4.8). Genes: pspA (DVU2988): phage shock protein A; pspB (DVU2987): phage shock protein B; pspC (DVU2986): phage shock protein C.
